L-proline degradation into L-glutamate in Escherichia coli (strain K12)

Class: Amino-acid degradation

Sub-pathway: L-glutamate from L-proline
Step 1 of 2: Bifunctional protein PutA, gene putA (b1014), UniProt P09546, EC 1.5.5.2, 1.2.1.88
  L-proline + a quinone = (S)-1-pyrroline-5-carboxylate + a quinol + H(+) [RHEA:23784] PMID:12009917, PMID:15449943, PMID:1618807
  L-glutamate 5-semialdehyde + NAD(+) + H2O = L-glutamate + NADH + 2 H(+) [RHEA:30235] PMID:1618807
  Cofactors: FAD
  Regulation: Inhibited by acetate.
  Location: Cell membrane
  Function: Oxidizes proline to glutamate for use as a carbon and nitrogen source (PubMed:12009917, PubMed:15449943, PubMed:1618807). Also functions as a transcriptional repressor of the put operon (PubMed:12514740, PubMed:15449943, PubMed:1618807, PubMed:17001030).
  Evidence for the pathway: experimental (PMID:12009917, PMID:1618807)
Step 2 of 2: Bifunctional protein PutA, gene putA (b1014), UniProt P09546, EC 1.5.5.2, 1.2.1.88
  L-proline + a quinone = (S)-1-pyrroline-5-carboxylate + a quinol + H(+) [RHEA:23784] PMID:12009917, PMID:15449943, PMID:1618807
  L-glutamate 5-semialdehyde + NAD(+) + H2O = L-glutamate + NADH + 2 H(+) [RHEA:30235] PMID:1618807
  Cofactors: FAD
  Regulation: Inhibited by acetate.
  Location: Cell membrane
  Function: Oxidizes proline to glutamate for use as a carbon and nitrogen source (PubMed:12009917, PubMed:15449943, PubMed:1618807). Also functions as a transcriptional repressor of the put operon (PubMed:12514740, PubMed:15449943, PubMed:1618807, PubMed:17001030).
  Evidence for the pathway: experimental (PMID:1618807)
